# Sodium proton exchanger (UniProt O97738, BMDBP02273)

Organism: Bos taurus
Type: enzyme
General function: Inorganic ion transport and metabolism

## Associated metabolites
Sodium